Sash1 (MGI:MGI:1917347)
GO-CAM causal activity model. Organism: Mus musculus.

Annotated activities:
- Sash1 has mitogen-activated protein kinase kinase kinase binding [PMID 23776175]
- Sash1 has molecular adaptor activity [PMID 23776175]
- Sash1 acts causally upstream of or within positive regulation of p38MAPK cascade [PMID 23776175]
- Sash1 acts causally upstream of or within protein polyubiquitination [PMID 23776175]
- Sash1 acts causally upstream of or within positive regulation of non-canonical NF-kappaB signal transduction [PMID 23776175]
- Sash1 acts causally upstream of or within positive regulation of angiogenesis [PMID 23776175]
- Sash1 acts causally upstream of or within positive regulation of endothelial cell migration [PMID 23776175]
- Sash1 acts causally upstream of or within positive regulation of JUN kinase activity [PMID 23776175]
- Sash1 acts causally upstream of or within regulation of protein K63-linked ubiquitination [PMID 23776175]
- Sash1 acts causally upstream of or within regulation of protein autoubiquitination [PMID 23776175]
- Sash1 acts causally upstream of or within positive regulation of lipopolysaccharide-mediated signaling pathway [PMID 23776175]
- Sash1 has protein binding [PMID 23776175]
- Sash1 has protein kinase binding [PMID 23776175]
Other statements:
- Sash1 (located in membrane) [PMID 23776175]
- Sash1 (part of protein-containing complex) [PMID 23776175]